MNXR188950: UDP N acetylglucosamine N acetylmuramyl pentapeptide pyrophosphoryl undecaprenol N acetylglucosamine transferase

Reaction: UDP (MNXM1102128) + undecaprenyldiphospho-N-acetyl-(N-acetylglucosaminyl)muramoyl-L-alanyl-D-glutamyl-L-lysyl-D-alanyl-D-alanine (MNXM88512) = UDP-N-acetyl-alpha-D-glucosamine (MNXM1104529) + Undecaprenyl-diphospho-N-acetylmuramoyl-L-alanyl-D-glutamyl-L-lysyl- D-alanyl-D-alanine (MNXM88515)
Not balanced or not checked.
Compounds:
- UDP (MNXM1102128; chebi:58223), C9H11N2O12P2, charge -3, SMILES O=C1C=CN([C@@H]2O[C@H](COP(=O)([O-])OP(=O)([O-])[O-])[C@@H](O)[C@H]2O)C(=O)N1
- undecaprenyldiphospho-N-acetyl-(N-acetylglucosaminyl)muramoyl-L-alanyl-D-glutamyl-L-lysyl-D-alanyl-D-alanine (MNXM88512; chebi:27745)
- UDP-N-acetyl-alpha-D-glucosamine (MNXM1104529; chebi:57705), C17H25N3O17P2, charge -2, SMILES CC(=O)N[C@H]1[C@@H](OP(=O)([O-])OP(=O)([O-])OC[C@H]2O[C@@H](N3C=CC(=O)NC3=O)[C@H](O)[C@@H]2O)O[C@H](CO)[C@@H](O)[C@@H]1O
- Undecaprenyl-diphospho-N-acetylmuramoyl-L-alanyl-D-glutamyl-L-lysyl- D-alanyl-D-alanine (MNXM88515; sabiorkM:8238), C86H143N7O21P2, charge 0, SMILES CC(C)=CCC/C(C)=C/CC/C(C)=C/CC/C(C)=C/CC/C(C)=C/CC/C(C)=C/CC/C(C)=C/CC/C(C)=C/CC/C(C)=C/CC/C(C)=C/CC/C(C)=C/COP(=O)(O)OP(=O)(O)O[C@H]1O[C@H](CO)[C@@H](O)[C@H](OC(C)C(O)=N[C@@H](C)C(O)=N[C@H](CCC(=O)O)C(O)=N[C@@H](CCCCN)C(O)=N[C@H](C)C(O)=N[C@H](C)C(=O)O)[C@H]1N=C(C)O
EC numbers: 2.4.1.227 (undecaprenyldiphospho-muramoylpentapeptide beta-N-acetylglucosaminyltransferase)

The same reaction in each source database:
- BiGG UAGPT1 (UDP N acetylglucosamine N acetylmuramyl pentapeptide pyrophosphoryl undecaprenol N acetylglucosamine transferase): H+ + UDP C9H11N2O12P2 + Undecaprenyl-diphospho-N-acetylmuramoyl-(N-acetylglucosamine)-L-alanyl-D-glutamyl-L-lysyl-D-alanyl-D-alanine = UDP-N-acetyl-D-glucosamine + Undecaprenyl-diphospho-N-acetylmuramoyl-L-alanyl-D-glutamyl-L-lysyl-D-alanyl-D-alanine
- ModelSEED rxn03405 (UDP-N-acetylglucosamine-N-acetylmuramyl-(pentapeptide)pyrophosphoryl-undecaprenol N-acetylglucosamine transferase; UAGPT1): UDP-N-acetylglucosamine + N-acetylmuramoyl-L-alanyl-D-glutamyl-L-lysyl-D-alanyl-D-alanine-diphosphoundecaprenol = UDP + Undecaprenyl-diphospho-N-acetylmuramoyl-(N-acetylglucosamine)-L-alanyl-D-glutamyl-L-lysyl-D-alanyl-D-alanine
